Possible Homo sapiens genes, matched automatically to the figure's text: IGF1, HGF, CD44, CDH1

Caption: The role of adipocytes in EOC metastasis. Adipocyte-secreted cytokines, such as IL-6, IL-8, IL-11 and IL-33, induced EMT and detachment of EOC cells by inhibiting E-cadherin expression. Adipocytes affect the travel of EOC cells in the peritoneal fluid through modulating several functions including (1) ascites formation by secreting VEGF, which increases vascular permeability; (2) EOC anoikis resistance by secreting IGF-1, IL-6 and IL-8, which activate the survival pathway and EMT of EOC; (3) EOC movement by secreting MCP-1, IL-6 and IL-8, which activate the mitogenic pathway of EOC. Adipocytes affect EOC implantation through modulating (1) EOC adhesion by secreting TNF-α and HGF, which promote CD44 expression; (2) EOC invasion by secreting Leptin, which promote MMP2 expression. Together, these roles of adipocytes facilitate adipocyte-induced EOC metastasis
Paper: Adipocytes: active facilitators in epithelial ovarian cancer progression?. Lan Dai, et al. J Ovarian Res. 2020;13:115. PMC7513299, F1
Pathway figure: Adipocytes in EOC metastasis
